Receptor: Lmbr1l
Organism: Mus musculus
Protein name: Protein LMBR1L

Ligands in cell-cell communication lists:
- Scgb1a1 (Uteroglobin): listed by Baccin 2020, Cain 2020, LIANA mouse consensus, OmniPath ligrecextra, Skelly 2018; secreted ligand; curators' verdict: not expressed; PMID 16423471
- Lcn3 (Vomeronasal secretory protein 1): listed by Baccin 2020; secreted ligand; curators' verdict: not expressed; PMID 11287427
- Lcn4 (Vomeronasal secretory protein 2): listed by ConnectomeDB2025; inferred from the human pair; PMID 11287427